dimethyladipate
Rattus norvegicus, Comparative Toxicogenomics Database, MeSH C067354

Dimethyladipate results in increased expression of protein:
- Hspa1a (PMID 15690153)
